Pathway figure: Fibrogenic secretome pathways in the development of fibrosis
Paper: Fibrogenic Secretome of Sirtuin 1-Deficient Endothelial Cells: Wnt, Notch and Glycocalyx Rheostat. Mark Lipphardt, et al. Front Physiol. 2018;9:1325. PMC6160542, F1
Automatic matches of the figure's words to Homo sapiens gene names (unchecked): DKK3, DKK1, LRP6, LRP5, GSK3B, SIRT1, CTNNB1, HEY

Caption: Fibrogenic secretome pathways implicated in the development of fibrosis and their dependence on SIRT1. Secretomic findings of DKK3 and Jagged1 are shown in red. DKK3 induces the Wnt pathway activating the frizzled receptor with its co-receptors LRP5/6. Further activation of the GSK3β leads to β-catenin nuclear translocation and therefore inducing the TCF/LEF family, target genes of the Wnt pathway. Jagged1 activates the Notch pathway with further NICD nuclear translocation and activation of Hes and Hey genes. Lack of SIRT1 leads to less degradation of NICD, which also leads to more β-catenin nuclear translocation, combining the Wnt and Notch pathway. Abbreviations: Wnt, wingless-related integration site – a signaling glycoprotein; Fz, frizzled receptor – a family of G protein-coupled receptor proteins serving as Wnt receptors; Disheveled – a family of cytoplasmic phosphoproteins downstream of frizzled receptors, which are involved in canonical and non-canonical Wnt signaling; NICD, notch intracellular domain; GSK3β, glycogen synthase kinase 3 beta; TCF/LEF family is a group of transcription factors involved in the Wnt signaling pathway; Hes, hairy and enhancer of split transcription factor protein; and Hey hairy/enhancer-of-split related transcription factor protein.
